IMP biosynthesis via de novo pathway in Yersinia pseudotuberculosis serotype I (strain IP32953)

Class: Purine metabolism

Sub-pathway: 5-amino-1-(5-phospho-D-ribosyl)imidazole-4-carboxamide from 5-amino-1-(5-phospho-D-ribosyl)imidazole-4-carboxylate
Step 1 of 2: Phosphoribosylaminoimidazole-succinocarboxamide synthase, gene purC (YPTB2781), UniProt Q668F9, EC 6.3.2.6
  5-amino-1-(5-phospho-D-ribosyl)imidazole-4-carboxylate + L-aspartate + ATP = (2S)-2-[5-amino-1-(5-phospho-beta-D-ribosyl)imidazole-4-carboxamido]succinate + ADP + phosphate + 2 H(+) [RHEA:22628]
  Evidence for the pathway: by sequence model

Sub-pathway: 5-formamido-1-(5-phospho-D-ribosyl)imidazole-4-carboxamide from 5-amino-1-(5-phospho-D-ribosyl)imidazole-4-carboxamide (10-formyl THF route)
Step 1 of 1: Bifunctional purine biosynthesis protein PurH, gene purH (YPTB0300), UniProt Q66FN5, EC 2.1.2.3, 3.5.4.10
  (6R)-10-formyltetrahydrofolate + 5-amino-1-(5-phospho-beta-D-ribosyl)imidazole-4-carboxamide = 5-formamido-1-(5-phospho-D-ribosyl)imidazole-4-carboxamide + (6S)-5,6,7,8-tetrahydrofolate [RHEA:22192]
  IMP + H2O = 5-formamido-1-(5-phospho-D-ribosyl)imidazole-4-carboxamide [RHEA:18445]
  Evidence for the pathway: by sequence model

Sub-pathway: IMP from 5-formamido-1-(5-phospho-D-ribosyl)imidazole-4-carboxamide
Step 1 of 1: Bifunctional purine biosynthesis protein PurH, gene purH (YPTB0300), UniProt Q66FN5, EC 2.1.2.3, 3.5.4.10
  (6R)-10-formyltetrahydrofolate + 5-amino-1-(5-phospho-beta-D-ribosyl)imidazole-4-carboxamide = 5-formamido-1-(5-phospho-D-ribosyl)imidazole-4-carboxamide + (6S)-5,6,7,8-tetrahydrofolate [RHEA:22192]
  IMP + H2O = 5-formamido-1-(5-phospho-D-ribosyl)imidazole-4-carboxamide [RHEA:18445]
  Evidence for the pathway: by sequence model

Sub-pathway: N(2)-formyl-N(1)-(5-phospho-D-ribosyl)glycinamide from N(1)-(5-phospho-D-ribosyl)glycinamide (formate route)
Step 1 of 1: Formate-dependent phosphoribosylglycinamide formyltransferase, gene purT (YPTB1651), UniProt Q66BW5, EC 6.3.1.21
  N(1)-(5-phospho-beta-D-ribosyl)glycinamide + formate + ATP => N(2)-formyl-N(1)-(5-phospho-beta-D-ribosyl)glycinamide + ADP + phosphate + H(+) [RHEA:24829]
  Function: Involved in the de novo purine biosynthesis. Catalyzes the transfer of formate to 5-phospho-ribosyl-glycinamide (GAR), producing 5-phospho-ribosyl-N-formylglycinamide (FGAR). Formate is provided by PurU via hydrolysis of 10-formyl-tetrahydrofolate.
  Evidence for the pathway: by sequence model

Sub-pathway: 5-amino-1-(5-phospho-D-ribosyl)imidazole from N(2)-formyl-N(1)-(5-phospho-D-ribosyl)glycinamide
Step 1 of 2: Phosphoribosylformylglycinamidine synthase, gene purL (YPTB2879), UniProt Q667W1, EC 6.3.5.3
  N(2)-formyl-N(1)-(5-phospho-beta-D-ribosyl)glycinamide + L-glutamine + ATP + H2O = 2-formamido-N(1)-(5-O-phospho-beta-D-ribosyl)acetamidine + L-glutamate + ADP + phosphate + H(+) [RHEA:17129]
  Location: Cytoplasm
  Function: Phosphoribosylformylglycinamidine synthase involved in the purines biosynthetic pathway. Catalyzes the ATP-dependent conversion of formylglycinamide ribonucleotide (FGAR) and glutamine to yield formylglycinamidine ribonucleotide (FGAM) and glutamate.
  Evidence for the pathway: by sequence model
Step 2 of 2: Phosphoribosylformylglycinamidine cyclo-ligase, gene purM (YPTB2795), UniProt Q668E5, EC 6.3.3.1
  2-formamido-N(1)-(5-O-phospho-beta-D-ribosyl)acetamidine + ATP = 5-amino-1-(5-phospho-beta-D-ribosyl)imidazole + ADP + phosphate + H(+) [RHEA:23032]
  Location: Cytoplasm
  Evidence for the pathway: by sequence model
